PathWhiz transport with no transporter recorded (Rattus norvegicus)

PE(18:3(6Z,9Z,12Z)/22:5(7Z,10Z,13Z,16Z,19Z)): Endoplasmic Reticulum Membrane => Mitochondrial membrane
PC(18:3(6Z,9Z,12Z)/22:5(7Z,10Z,13Z,16Z,19Z)): Endoplasmic Reticulum Membrane <=> Mitochondrial membrane
PE(18:3(6Z,9Z,12Z)/22:6(4Z,7Z,10Z,13Z,16Z,19Z)): Mitochondrial Inner Membrane => Mitochondrial membrane
PE(18:3(6Z,9Z,12Z)/22:6(4Z,7Z,10Z,13Z,16Z,19Z)): Endoplasmic Reticulum Membrane => Mitochondrial membrane
PC(18:3(6Z,9Z,12Z)/22:6(4Z,7Z,10Z,13Z,16Z,19Z)): Endoplasmic Reticulum Membrane <=> Mitochondrial membrane
PE(18:3(6Z,9Z,12Z)/24:0): Mitochondrial Inner Membrane => Mitochondrial membrane
PE(18:3(6Z,9Z,12Z)/24:0): Endoplasmic Reticulum Membrane => Mitochondrial membrane
PC(18:3(6Z,9Z,12Z)/24:0): Endoplasmic Reticulum Membrane <=> Mitochondrial membrane
PE(18:3(6Z,9Z,12Z)/24:1(15Z)): Mitochondrial Inner Membrane => Mitochondrial membrane
PE(18:3(6Z,9Z,12Z)/24:1(15Z)): Endoplasmic Reticulum Membrane => Mitochondrial membrane
PC(18:3(6Z,9Z,12Z)/24:1(15Z)): Endoplasmic Reticulum Membrane <=> Mitochondrial membrane
PE(18:3(9Z,12Z,15Z)/18:3(9Z,12Z,15Z)): Mitochondrial Inner Membrane => Mitochondrial membrane
PE(18:3(9Z,12Z,15Z)/18:3(9Z,12Z,15Z)): Endoplasmic Reticulum Membrane => Mitochondrial membrane
PC(18:3(9Z,12Z,15Z)/18:3(9Z,12Z,15Z)): Endoplasmic Reticulum Membrane <=> Mitochondrial membrane
PE(18:3(9Z,12Z,15Z)/18:4(6Z,9Z,12Z,15Z)): Mitochondrial Inner Membrane => Mitochondrial membrane
PE(18:3(9Z,12Z,15Z)/18:4(6Z,9Z,12Z,15Z)): Endoplasmic Reticulum Membrane => Mitochondrial membrane
PC(18:3(9Z,12Z,15Z)/18:4(6Z,9Z,12Z,15Z)): Endoplasmic Reticulum Membrane <=> Mitochondrial membrane
PE(18:3(9Z,12Z,15Z)/20:0): Mitochondrial Inner Membrane => Mitochondrial membrane
PE(18:3(9Z,12Z,15Z)/20:0): Endoplasmic Reticulum Membrane => Mitochondrial membrane
PC(18:3(9Z,12Z,15Z)/20:0): Endoplasmic Reticulum Membrane <=> Mitochondrial membrane
PE(18:3(9Z,12Z,15Z)/20:1(11Z)): Mitochondrial Inner Membrane => Mitochondrial membrane
PE(18:3(9Z,12Z,15Z)/20:1(11Z)): Endoplasmic Reticulum Membrane => Mitochondrial membrane
PC(18:3(9Z,12Z,15Z)/20:1(11Z)): Endoplasmic Reticulum Membrane <=> Mitochondrial membrane
PE(18:3(9Z,12Z,15Z)/20:2(11Z,14Z)): Mitochondrial Inner Membrane => Mitochondrial membrane
PE(18:3(9Z,12Z,15Z)/20:2(11Z,14Z)): Endoplasmic Reticulum Membrane => Mitochondrial membrane
PC(18:3(9Z,12Z,15Z)/20:2(11Z,14Z)): Endoplasmic Reticulum Membrane <=> Mitochondrial membrane
PE(18:3(9Z,12Z,15Z)/20:3(5Z,8Z,11Z)): Mitochondrial Inner Membrane => Mitochondrial membrane
PE(18:3(9Z,12Z,15Z)/20:3(5Z,8Z,11Z)): Endoplasmic Reticulum Membrane => Mitochondrial membrane
PC(18:3(9Z,12Z,15Z)/20:3(5Z,8Z,11Z)): Endoplasmic Reticulum Membrane <=> Mitochondrial membrane
PE(18:3(9Z,12Z,15Z)/20:3(8Z,11Z,14Z)): Mitochondrial Inner Membrane => Mitochondrial membrane
PE(18:3(9Z,12Z,15Z)/20:3(8Z,11Z,14Z)): Endoplasmic Reticulum Membrane => Mitochondrial membrane
PC(18:3(9Z,12Z,15Z)/20:3(8Z,11Z,14Z)): Endoplasmic Reticulum Membrane <=> Mitochondrial membrane
PE(18:3(9Z,12Z,15Z)/20:4(5Z,8Z,11Z,14Z)): Mitochondrial Inner Membrane => Mitochondrial membrane
PE(18:3(9Z,12Z,15Z)/20:4(5Z,8Z,11Z,14Z)): Endoplasmic Reticulum Membrane => Mitochondrial membrane
PC(18:3(9Z,12Z,15Z)/20:4(5Z,8Z,11Z,14Z)): Endoplasmic Reticulum Membrane <=> Mitochondrial membrane
PE(18:3(9Z,12Z,15Z)/20:4(8Z,11Z,14Z,17Z)): Mitochondrial Inner Membrane => Mitochondrial membrane
PE(18:3(9Z,12Z,15Z)/20:4(8Z,11Z,14Z,17Z)): Endoplasmic Reticulum Membrane => Mitochondrial membrane
PC(18:3(9Z,12Z,15Z)/20:4(8Z,11Z,14Z,17Z)): Endoplasmic Reticulum Membrane <=> Mitochondrial membrane
PE(18:3(9Z,12Z,15Z)/20:5(5Z,8Z,11Z,14Z,17Z)): Mitochondrial Inner Membrane => Mitochondrial membrane
PE(18:3(9Z,12Z,15Z)/20:5(5Z,8Z,11Z,14Z,17Z)): Endoplasmic Reticulum Membrane => Mitochondrial membrane
PC(18:3(9Z,12Z,15Z)/20:5(5Z,8Z,11Z,14Z,17Z)): Endoplasmic Reticulum Membrane <=> Mitochondrial membrane
PE(18:3(9Z,12Z,15Z)/22:0): Mitochondrial Inner Membrane => Mitochondrial membrane
PE(18:3(9Z,12Z,15Z)/22:0): Endoplasmic Reticulum Membrane => Mitochondrial membrane
PC(18:3(9Z,12Z,15Z)/22:0): Endoplasmic Reticulum Membrane <=> Mitochondrial membrane
PE(18:3(9Z,12Z,15Z)/22:1(13Z)): Mitochondrial Inner Membrane => Mitochondrial membrane
PE(18:3(9Z,12Z,15Z)/22:1(13Z)): Endoplasmic Reticulum Membrane => Mitochondrial membrane
PC(18:3(9Z,12Z,15Z)/22:1(13Z)): Endoplasmic Reticulum Membrane <=> Mitochondrial membrane
PE(18:3(9Z,12Z,15Z)/22:2(13Z,16Z)): Mitochondrial Inner Membrane => Mitochondrial membrane
PE(18:3(9Z,12Z,15Z)/22:2(13Z,16Z)): Endoplasmic Reticulum Membrane => Mitochondrial membrane
PC(18:3(9Z,12Z,15Z)/22:2(13Z,16Z)): Endoplasmic Reticulum Membrane <=> Mitochondrial membrane
PE(18:3(9Z,12Z,15Z)/22:4(7Z,10Z,13Z,16Z)): Mitochondrial Inner Membrane => Mitochondrial membrane
PE(18:3(9Z,12Z,15Z)/22:4(7Z,10Z,13Z,16Z)): Endoplasmic Reticulum Membrane => Mitochondrial membrane
PC(18:3(9Z,12Z,15Z)/22:4(7Z,10Z,13Z,16Z)): Endoplasmic Reticulum Membrane <=> Mitochondrial membrane
PE(18:3(9Z,12Z,15Z)/22:5(4Z,7Z,10Z,13Z,16Z)): Mitochondrial Inner Membrane => Mitochondrial membrane
PE(18:3(9Z,12Z,15Z)/22:5(4Z,7Z,10Z,13Z,16Z)): Endoplasmic Reticulum Membrane => Mitochondrial membrane
PC(18:3(9Z,12Z,15Z)/22:5(4Z,7Z,10Z,13Z,16Z)): Endoplasmic Reticulum Membrane <=> Mitochondrial membrane
PE(18:3(9Z,12Z,15Z)/22:5(7Z,10Z,13Z,16Z,19Z)): Mitochondrial Inner Membrane => Mitochondrial membrane
PE(18:3(9Z,12Z,15Z)/22:5(7Z,10Z,13Z,16Z,19Z)): Endoplasmic Reticulum Membrane => Mitochondrial membrane
PC(18:3(9Z,12Z,15Z)/22:5(7Z,10Z,13Z,16Z,19Z)): Endoplasmic Reticulum Membrane <=> Mitochondrial membrane
PE(18:3(9Z,12Z,15Z)/22:6(4Z,7Z,10Z,13Z,16Z,19Z)): Mitochondrial Inner Membrane => Mitochondrial membrane
PE(18:3(9Z,12Z,15Z)/22:6(4Z,7Z,10Z,13Z,16Z,19Z)): Endoplasmic Reticulum Membrane => Mitochondrial membrane
PC(18:3(9Z,12Z,15Z)/22:6(4Z,7Z,10Z,13Z,16Z,19Z)): Endoplasmic Reticulum Membrane <=> Mitochondrial membrane
PE(18:3(9Z,12Z,15Z)/24:0): Mitochondrial Inner Membrane => Mitochondrial membrane
PE(18:3(9Z,12Z,15Z)/24:0): Endoplasmic Reticulum Membrane => Mitochondrial membrane
PC(18:3(9Z,12Z,15Z)/24:0): Endoplasmic Reticulum Membrane <=> Mitochondrial membrane
PE(18:3(9Z,12Z,15Z)/24:1(15Z)): Mitochondrial Inner Membrane => Mitochondrial membrane
PE(18:3(9Z,12Z,15Z)/24:1(15Z)): Endoplasmic Reticulum Membrane => Mitochondrial membrane
PC(18:3(9Z,12Z,15Z)/24:1(15Z)): Endoplasmic Reticulum Membrane <=> Mitochondrial membrane
PE(18:4(6Z,9Z,12Z,15Z)/18:4(6Z,9Z,12Z,15Z)): Mitochondrial Inner Membrane => Mitochondrial membrane
PE(18:4(6Z,9Z,12Z,15Z)/18:4(6Z,9Z,12Z,15Z)): Endoplasmic Reticulum Membrane => Mitochondrial membrane
PC(18:4(6Z,9Z,12Z,15Z)/18:4(6Z,9Z,12Z,15Z)): Endoplasmic Reticulum Membrane <=> Mitochondrial membrane
PE(18:4(6Z,9Z,12Z,15Z)/20:0): Mitochondrial Inner Membrane => Mitochondrial membrane
PE(18:4(6Z,9Z,12Z,15Z)/20:0): Endoplasmic Reticulum Membrane => Mitochondrial membrane
PC(18:4(6Z,9Z,12Z,15Z)/20:0): Endoplasmic Reticulum Membrane <=> Mitochondrial membrane
PE(18:4(6Z,9Z,12Z,15Z)/20:1(11Z)): Mitochondrial Inner Membrane => Mitochondrial membrane
PE(18:4(6Z,9Z,12Z,15Z)/20:1(11Z)): Endoplasmic Reticulum Membrane => Mitochondrial membrane
PC(18:4(6Z,9Z,12Z,15Z)/20:1(11Z)): Endoplasmic Reticulum Membrane <=> Mitochondrial membrane
PE(18:4(6Z,9Z,12Z,15Z)/20:2(11Z,14Z)): Mitochondrial Inner Membrane => Mitochondrial membrane
PE(18:4(6Z,9Z,12Z,15Z)/20:2(11Z,14Z)): Endoplasmic Reticulum Membrane => Mitochondrial membrane
PC(18:4(6Z,9Z,12Z,15Z)/20:2(11Z,14Z)): Endoplasmic Reticulum Membrane <=> Mitochondrial membrane
PE(18:4(6Z,9Z,12Z,15Z)/20:3(5Z,8Z,11Z)): Mitochondrial Inner Membrane => Mitochondrial membrane
PE(18:4(6Z,9Z,12Z,15Z)/20:3(5Z,8Z,11Z)): Endoplasmic Reticulum Membrane => Mitochondrial membrane
PC(18:4(6Z,9Z,12Z,15Z)/20:3(5Z,8Z,11Z)): Endoplasmic Reticulum Membrane <=> Mitochondrial membrane
PE(18:4(6Z,9Z,12Z,15Z)/20:3(8Z,11Z,14Z)): Mitochondrial Inner Membrane => Mitochondrial membrane
PE(18:4(6Z,9Z,12Z,15Z)/20:3(8Z,11Z,14Z)): Endoplasmic Reticulum Membrane => Mitochondrial membrane
PC(18:4(6Z,9Z,12Z,15Z)/20:3(8Z,11Z,14Z)): Endoplasmic Reticulum Membrane <=> Mitochondrial membrane
PE(18:4(6Z,9Z,12Z,15Z)/20:4(5Z,8Z,11Z,14Z)): Mitochondrial Inner Membrane => Mitochondrial membrane
PE(18:4(6Z,9Z,12Z,15Z)/20:4(5Z,8Z,11Z,14Z)): Endoplasmic Reticulum Membrane => Mitochondrial membrane
PC(18:4(6Z,9Z,12Z,15Z)/20:4(5Z,8Z,11Z,14Z)): Endoplasmic Reticulum Membrane <=> Mitochondrial membrane
PE(18:4(6Z,9Z,12Z,15Z)/20:4(8Z,11Z,14Z,17Z)): Mitochondrial Inner Membrane => Mitochondrial membrane
PE(18:4(6Z,9Z,12Z,15Z)/20:4(8Z,11Z,14Z,17Z)): Endoplasmic Reticulum Membrane => Mitochondrial membrane
PC(18:4(6Z,9Z,12Z,15Z)/20:4(8Z,11Z,14Z,17Z)): Endoplasmic Reticulum Membrane <=> Mitochondrial membrane
PE(18:4(6Z,9Z,12Z,15Z)/20:5(5Z,8Z,11Z,14Z,17Z)): Mitochondrial Inner Membrane => Mitochondrial membrane